# Polzeta-Rev1p complex
Organism: Saccharomyces cerevisiae S288C
Source: CYC2008 curated catalogue

Subunits:
1. REV1
2. REV3
3. REV7

Method: Affinity Capture-Western
References: PMID 17030609